Schematic pathway of MLT's action on GSK3B and EMT
Circadian Gating of Epithelial-to-Mesenchymal Transition in Breast Cancer Cells Via Melatonin-Regulation of GSK3β. Lulu Mao, et al. Mol Endocrinol. 2012 Nov;26(11):1808-1820. PMC3487627, Fig. 8

Schematic pathway of MLT's action on GSK3β and EMT. PI3K, Phosphatidylinositol 3 kinase; β-cat, β-catenin; p, Phosphate group.

Possible Homo sapiens genes, matched automatically to the figure's text: WNT8A, WNT7B, WNT8B, AKT3, WNT5B, WNT10A, WNT3, WNT2B, WNT7A, WNT6, SNAI1, WNT9B, AKT2, AKT1, WNT2, WNT11, WNT3A, WNT5A, WNT10B, WNT1, MALT1, GSK3B, WNT4, WNT9A, WNT16
